uridine nucleosidase
Rhea reaction RHEA:15577

Enzyme classification: EC 3.2.2.3, uridine nucleosidase; EC 3.2.2.8, ribosylpyrimidine nucleosidase
Equation: uridine + H2O = D-ribose + uracil
Left side:
- uridine: CHEBI:16704; formula C9H12N2O6, charge 0; SMILES O=c1ccn([C@@H]2O[C@H](CO)[C@@H](O)[C@H]2O)c(=O)[nH]1
- H2O [water]: CHEBI:15377; formula H2O, charge 0; SMILES O
Right side:
- D-ribose [D-ribofuranose]: CHEBI:47013; formula C5H10O5, charge 0; SMILES OC[C@H]1OC(O)[C@H](O)[C@@H]1O
- uracil: CHEBI:17568; formula C4H4N2O2, charge 0; SMILES O=c1cc[nH]c(=O)[nH]1
Reaction SMILES (left to right): O=C1C=CN([C@@H]2O[C@H](CO)[C@@H](O)[C@H]2O)C(=O)N1.[H]O[H]>>OC[C@H]1OC(O)[C@H](O)[C@@H]1O.O=C1C=CNC(=O)N1
Status: approved, chemically balanced.
Gene Ontology function: GO:0045437 uridine nucleosidase activity
Cross-references: EcoCyc URIDINE-NUCLEOSIDASE-RXN; MetaCyc URIDINE-NUCLEOSIDASE-RXN; KEGG R01080
Specific form of: a pyrimidine ribonucleoside + H2O = a pyrimidine nucleobase + D-ribose (RHEA:56816)

Enzymes curated in Swiss-Prot (8 proteins, 6 organisms):
- Arabidopsis thaliana (Mouse-ear cress): URH2, Probable uridine nucleosidase 2 (Q8LAC4; by similarity); URH1, Uridine nucleosidase 1 (Q9SJM7; experimental; PMID:19293370)
- Caenorhabditis elegans: Y43F8C.13, Nucleoside hydrolase (Q9XWN7; experimental; PMID:12777783)
- Crithidia fasciculata: IUNH, Inosine-uridine preferring nucleoside hydrolase (Q27546; experimental; PMID:1939115)
- Leishmania major: NSNH, Inosine-uridine preferring nucleoside hydrolase (P83851; experimental; PMID:10409664)
- Oryza sativa subsp. japonica (Rice): URH2, Probable uridine nucleosidase 2 (Q652Q8); URH1, Probable uridine nucleosidase 1 (Q6ZJ05)
- Saccharomyces cerevisiae (strain ATCC 204508 / S288c) (Baker's yeast): URH1, Uridine nucleosidase (Q04179)

Literature: PMID:19293370, PMID:12111094, PMID:15130467
